Pathway figure: Schema of ERBB2
Paper: Therapeutic Potential of Afatinib for Cancers with ERBB2 (HER2) Transmembrane Domain Mutations G660D and V659E. Hiromasa Yamamoto, et al. Oncologist. 2018 Feb;23(2):150-154. PMC5813752, F3

Caption: Schema of ERBB2. (A): The G660D mutation is located in the ERBB2 transmembrane domain. Other missense or in‐frame mutations are also shown. The MEK/ERK signaling pathway is stimulated by dimerization of ERBB2. (B): Mechanisms of monoclonal antibodies, such as trastuzumab, and tyrosine kinase inhibitors (TKIs), such as afatinib, for ERBB2. Trastuzumab and other monoclonal antibodies bind to the ECD and prevent dimerization of ERBB2, whereas afatinib and other TKIs bind to the kinase domain (KD) and inhibit ERBB2. The KD is activated in ERBB2 KD‐ or TMD‐mutant tumors regardless of ECD status.Abbreviations: ECD, extracellular domain; ERBB2, avian erythroblastic leukemia viral oncogene homolog 2 (erb‐b2 receptor tyrosine kinase 2); ERK, extracellular signal‐regulated kinases; MEK, MAPK‐ERK kinase; Mut, mutation; RAF, rapidly accelerated fibrosarcoma proto‐oncogene, serine/threonine kinase; RAS, rat sarcoma viral oncogene homolog; TMD, transmembrane domain.
